Organism: Wickerhamomyces anomalus (Yeast) (Hansenula anomala)

Member: Beta-glucosidase, UniProt P06835, EC 3.2.1.21
  Hydrolysis of terminal, non-reducing beta-D-glucosyl residues with release of beta-D-glucose.

Pathway: cellulose degradation (glycan metabolism) in Wickerhamomyces anomalus (Yeast) (Hansenula anomala).
